Catecholaldehyde Hypothesis for the Pathogenesis of Catecholaminergic Neurodegeneration: What We Know and What We Do Not Know
The Catecholaldehyde Hypothesis for the Pathogenesis of Catecholaminergic Neurodegeneration: What We Know and What We Do Not Know. David S. Goldstein. Int J Mol Sci. 2021 Jun;22(11):5999. PMC8199574, F3

Norepinephrine synthesis, storage, reuptake, and metabolism. In noradrenergic neurons, dopamine (DA) is produced in the cytoplasm as in dopaminergic neurons. Dopamine-beta-hydroxylase (DBH) in the vesicles catalyzes the production of norepinephrine (NE) from DA. As for DA, cytoplasmic NE is subject to oxidative deamination catalyzed by monoamine oxidase-A (MAO-A) in the outer mitochondrial membrane, to form 3,4-dihydroxyphenylglycolaldehyde (DOPEGAL). It should be noted that NE is a poorer substrate than DA for MAO of either isoform. DOPEGAL is converted to 3,4-dihydroxyphenylglycol (DHPG) via aldehyde/aldose reductase (AR). A minor pathway (not shown) involves conversion of DOPEGAL to dihydroxymandelic acid via aldehyde dehydrogenase (ALDH). As for DA, most of vesicular NE released by exocytosis is taken back up into the cytoplasm via a cell membrane transporter—the cell membrane norepinephrine transporter (NET) for NE (although DA is a better substrate than NE for uptake via the NET). Theoretically, NE can be oxidized spontaneously to NE quinone and downstream oxidation products. Other abbreviations: LAAAD = L-aromatic-amino-acid decarboxylase; TH = tyrosine hydroxylase; TYR = tyrosine; VMAT = vesicular monoamine transporter.

Text mining of the figure suggests these Homo sapiens genes: TH, DBH, AR
Text mining of the figure suggests these Mus musculus genes: Th, Dbh, da, Ar
